Proposed model of NO-mediated miRNA regulation in plant stress responses and development
Redox-Epigenetic Crosstalk in Plant Stress Responses: The Roles of Reactive Oxygen and Nitrogen Species in Modulating Chromatin Dynamics. Cengiz Kaya, et al. Int J Mol Sci. 2025 Aug;26(15). PMC12345703, F5

Proposed model of NO-mediated miRNA regulation in plant stress responses and development. Abiotic (drought, low temperature, methane) and biotic (pathogen infection) stresses activate NO biosynthesis through nitrate reductase (NR) and NO-associated protein 1 (NOA1). The resulting NO modulates microRNA (miRNA) expression, which in turn targets specific mRNAs. These mRNAs encode key regulators of stress adaptation, contributing to enhanced root development, defense mechanisms, cold stress tolerance, and hormonal crosstalk (including abscisic acid [ABA] and salicylic acid [SA] pathways)
